MNXR117149: RXN-11778.c

Reaction: ent-kaur-16-ene (MNXM1188) + diphosphate (MNXM11) = (2E,6E,10E)-geranylgeranyl diphosphate (MNXM728266)
Mass and charge balanced.
Compounds:
- ent-kaur-16-ene (MNXM1188; chebi:15415), C20H32, charge 0, SMILES C=C1C[C@@]23CC[C@@H]4C(C)(C)CCC[C@@]4(C)[C@@H]2CC[C@@H]1C3
- diphosphate (MNXM11; chebi:33019), HO7P2, charge -3, SMILES [H]OP(=O)([O-])OP(=O)([O-])[O-]
- (2E,6E,10E)-geranylgeranyl diphosphate (MNXM728266; chebi:58756), C20H33O7P2, charge -3, SMILES CC(C)=CCC/C(C)=C/CC/C(C)=C/CC/C(C)=C/COP(=O)([O-])OP(=O)([O-])[O-]
EC numbers: 4.2.3

The same reaction in each source database:
- MetaCyc RXN-11778: geranylgeranyl diphosphate => ent-kaurene + diphosphate
- ModelSEED rxn22132 (RXN-11778.c): Geranylgeranyl diphosphate = PPi + H+ + ent-Kaurene
